SAR7334
Type: synthetic organic

Targets:
TRPC3 [TRPC3] (channel blocker; pIC50 6.6; human; PMID 25847402)
TRPC6 [TRPC6] (channel blocker; pIC50 8.0; human; PMID 25847402)
TRPC7 [TRPC7] (channel blocker; pIC50 6.7; human; PMID 25847402)